Npb (MGI:MGI:2387153)
Organism: Mus musculus
Type: Gene Ontology causal activity model

Annotated activities:
- Npb has G protein-coupled receptor binding [PMID 12118011]
- Npb acts causally upstream of or within adenylate cyclase-inhibiting G protein-coupled receptor signaling pathway [PMID 12118011]
Other statements:
- Npb (located in extracellular region) [PMID 12118011]